# RCAN1
Type: protein
Organism: Homo sapiens
Identifier: P53805
Protein name: Calcipressin-1

Targets:
RCAN1 down-regulates the activity of Calcineurin (complex) by binding. PMID 12554096
RCAN1 down-regulates the activity of PPP3CA by binding. PMID 12554096